# Lidocaine (Antiarrhythmic) Action Pathway (SMP0000328, PW000381)

Organism: Homo sapiens
Category: Metabolite Pathway / Drug Action

## Steps
1. Transport: 3 Sodium [Extracellular Space] + Calcium [Cytosol] => Calcium [Extracellular Space] + 3 Sodium [Cytosol]; transporter: Sodium/calcium exchanger 1 (SLC8A1)
2. Transport: Potassium [Cytosol] => Potassium [Extracellular Space]; transporter: Potassium channel subfamily K member 1 (KCNK1), ATP-sensitive inward rectifier potassium channel (IKATP) (KCNJ8, ABCC8, KCNJ11, ABCC9), Voltage-gated rapid delayed rectifying potassium channel (IKr) (KCNE2, KCNH2, ALG10B), Inward rectifier potassium channel (IK1) (KCNJ2, KCNJ4), Voltage-gated slow delayed rectifying potassium channel (IK5) (KCNQ1, KCNE1), Voltage-gated ultra rapid delayed rectifying potassium channel (DLG1, KCNA5), Voltage-gated rapidly activating transient outward delayed rectifying potassium channel (IKto) (KCNIP2, KCND3), Acetylcholine-activated potassium channel (IKACh) (KCNJ5, KCNJ3)
3. Transport: Sodium [Extracellular Space] + Potassium [Cytosol] => Sodium [Cytosol] + Potassium [Extracellular Space]; transporter: Potassium/sodium hyperpolarization-activated cyclic nucleotide-gated channel 4 (HCN4)
4. Transport: Lidocaine [Endoplasmic Reticulum Membrane] => Lidocaine [Extracellular Space]
5. Oxygen + Lidocaine + NADPH + Hydrogen Ion => Water + 3-Hydroxylidocaine + NADP; catalysed by Cytochrome P450 3A4 (CYP3A4), Cytochrome P450 1A2 (CYP1A2); EC 1.14.14.1; in Endoplasmic Reticulum Membrane
6. 3-Hydroxylidocaine => 3-Hydroxymonoethylglycinexylidide; in Cytoplasm
7. NADH + Oxygen + Lidocaine => Water + Monoethylglycinexylidide + Formaldehyde + NAD; catalysed by Cytochrome P450 1A2 (CYP1A2), Cytochrome P450 3A4 (CYP3A4); EC 1.14.14.1; in Endoplasmic Reticulum Membrane
8. Monoethylglycinexylidide => Glycinexylidide; in Cytoplasm
9. Glycinexylidide => 2,6-Dimethylaniline; in Cytoplasm
10. 2,6-Dimethylaniline => 2-Amino-3-methylbenzoate; in Cytoplasm
11. 2,6-Dimethylaniline => 4-Hydroxy-2,6-dimethylaniline; in Cytoplasm
12. Monoethylglycinexylidide => 3-Hydroxymonoethylglycinexylidide; in Cytoplasm
13. Monoethylglycinexylidide => 2,6-Dimethylaniline; in Cytoplasm
14. Lidocaine => 2,6-Dimethylaniline; in Cytoplasm
15. Transport: 3 Sodium [Cytosol] + 2 Potassium [Extracellular Space] => 3 Sodium [Extracellular Space] + 2 Potassium [Cytosol]; transporter: Sodium/potassium ATPase (ATP1B2, ATP1A1, ATP1B1, FXYD2, ATP1A4, ATP1A2, ATP1B3, ATP1A3)
16. Transport: Sodium [Extracellular Space] => Sodium [Cytosol]; transporter: Voltage-gated sodium channel (INa) (SCN5A, SNTB1, SNTB2, SNTA1)
17. Adenosine triphosphate [Cardiomyocyte, Cytosol] + Water [Cardiomyocyte, Cytosol] + Calcium [Cardiomyocyte, Cytosol] => Adenosine diphosphate [Cardiomyocyte, Cytosol] + Phosphate [Cardiomyocyte, Cytosol] + Calcium [Cardiomyocyte, sarcoplasmic reticulum]; catalysed by Sarcoplasmic/endoplasmic reticulum calcium ATPase 2 (ATP2A2) in sarcoplasmic reticulum; EC 3.6.3.8
18. Transport: Calcium [Extracellular Space] => Calcium [Cytosol]; transporter: Voltage-gated T-type calcium channel (ICaT) (CACNA1G, CACNA1H), Voltage-depenent L-type calcium channel (CACNA2D2, CACNB1, CACNA1C)
19. Transport: Calcium [Cytosol] => Calcium [sarcoplasmic reticulum]; transporter: Ryanodine receptor 2 (RYR2)
20. Troponin + Calcium => Calcium_Troponin; in Cytoplasm

## Regulation
Activation (+): cAMP-dependent protein kinase catalytic subunit alpha (PRKACA) [Cytosol]; cAMP-dependent protein kinase type I-alpha regulatory subunit (PRKAR1A) [Cytosol]; G-protein signalling cascade; Beta-1 adrenergic receptor (ADRB1) [Cell Membrane]
Activation (+): cAMP-dependent protein kinase catalytic subunit alpha (PRKACA) [Cytosol]; cAMP-dependent protein kinase catalytic subunit alpha activates Voltage-depenent L-type calcium channel; Voltage-depenent L-type calcium channel (CACNA2D2, CACNA1C, CACNB1) [Cell Membrane]
Activation (+): cAMP-dependent protein kinase catalytic subunit alpha (PRKACA) [Cytosol]; cAMP-dependent protein kinase catalytic subunit alpha activates Ryanodine receptor 2; Ryanodine receptor 2 (RYR2) [sarcoplasmic reticulum]
Activation (+): Calcium [Cytosol]; Calcium activates Ryanodine receptor 2; Ryanodine receptor 2 (RYR2) [sarcoplasmic reticulum]
Activation (+): G-protein signalling cascade; Muscarinic acetylcholine receptor M2 (CHRM2) [Cell Membrane]; Acetylcholine-activated potassium channel (IKACh) (KCNJ5, KCNJ3)
Inhibition (-): Cardiac phospholamban inhibits Sarcoplasmic/endoplasmic reticulum calcium ATPase 2; Sarcoplasmic/endoplasmic reticulum calcium ATPase 2 (ATP2A2); Cardiac phospholamban (PLN) [sarcoplasmic reticulum]
Inhibition (-): Lidocaine [Extracellular Space]; Lidocaine inhibition of Voltage-gated sodium channel (INa); Voltage-gated sodium channel (INa) (SNTA1, SNTB2, SCN5A, SNTB1) [Cell Membrane]
[Calcium:Troponin] activates (+) Tropomyosin (TPM1, TPM2)

## Linked pathways
G-protein signalling cascade; Cardiac phospholamban inhibits Sarcoplasmic/endoplasmic reticulum calcium ATPase 2; cAMP-dependent protein kinase catalytic subunit alpha activates Voltage-depenent L-type calcium channel; cAMP-dependent protein kinase catalytic subunit alpha activates Ryanodine receptor 2; Calcium activates Ryanodine receptor 2; Lidocaine inhibition of Voltage-gated sodium channel (INa); Muscle Contraction via Tropomyosin

## Proteins
Ryanodine receptor 2 (RYR2, Q92736); Sodium channel protein type 5 subunit alpha (SCN5A, Q14524); Troponin; Inward rectifier potassium channel 2 (KCNJ2, P63252); Voltage-dependent L-type calcium channel subunit alpha-1C (CACNA1C, Q13936); Potassium voltage-gated channel subfamily H member 2 (KCNH2, Q12809); Potassium voltage-gated channel subfamily KQT member 1 (KCNQ1, P51787); Voltage-dependent calcium channel subunit alpha-2/delta-2 (CACNA2D2, Q9NY47); Voltage-dependent T-type calcium channel subunit alpha-1G (CACNA1G, O43497); Voltage-dependent T-type calcium channel subunit alpha-1H (CACNA1H, O95180); Voltage-dependent L-type calcium channel subunit beta-1 (CACNB1, Q02641); Beta-1 adrenergic receptor (ADRB1, P08588); cAMP-dependent protein kinase type I-alpha regulatory subunit (PRKAR1A, P10644); Potassium voltage-gated channel subfamily E member 1 (KCNE1, P15382); Kv channel-interacting protein 2 (KCNIP2, Q9NS61); Potassium voltage-gated channel subfamily E member 2 (KCNE2, Q9Y6J6); G protein-activated inward rectifier potassium channel 1 (KCNJ3, P48549); G protein-activated inward rectifier potassium channel 4 (KCNJ5, P48544); Inward rectifier potassium channel 4 (KCNJ4, P48050); Potassium voltage-gated channel subfamily D member 3 (KCND3, Q9UK17); Potassium channel subfamily K member 1 (KCNK1, O00180); Sodium/potassium-transporting ATPase subunit alpha-2 (ATP1A2, P50993); ATP-sensitive inward rectifier potassium channel 8 (KCNJ8, Q15842); Sodium/potassium-transporting ATPase subunit alpha-3 (ATP1A3, P13637); Cytochrome P450 1A2 (CYP1A2, P05177); Cytochrome P450 3A4 (CYP3A4, P08684); ATP-binding cassette sub-family C member 8 (ABCC8, Q09428); ATPase, (Na+)/K+ transporting, beta 4 polypeptide (B7ZKV8); Sodium/potassium-transporting ATPase subunit gamma (FXYD2, P54710); Beta-1-syntrophin (SNTB1, Q13884); ATP-binding cassette sub-family C member 9 (ABCC9, O60706); Sodium/potassium-transporting ATPase subunit beta-3 (ATP1B3, P54709); Potassium voltage-gated channel subfamily A member 5 (KCNA5, P22460); Disks large homolog 1 (DLG1, Q12959); Sarcoplasmic/endoplasmic reticulum calcium ATPase 2 (ATP2A2, P16615); Sodium/calcium exchanger 1 (SLC8A1, P32418); Muscarinic acetylcholine receptor M2 (CHRM2, P08172); cAMP-dependent protein kinase catalytic subunit alpha (PRKACA, P17612); Sodium/potassium-transporting ATPase subunit beta-1 (ATP1B1, P05026); Sodium/potassium-transporting ATPase subunit beta-2 (ATP1B2, P14415); Beta-2-syntrophin (SNTB2, Q13425); Alpha-1-syntrophin (SNTA1, Q13424); Sodium/potassium-transporting ATPase subunit alpha-4 (ATP1A4, Q13733); Cardiac phospholamban (PLN, P26678); Potassium/sodium hyperpolarization-activated cyclic nucleotide-gated channel 4 (HCN4, Q9Y3Q4); Sodium/potassium-transporting ATPase subunit alpha-1 (ATP1A1, P05023); ATP-sensitive inward rectifier potassium channel 11 (KCNJ11, Q14654); Putative Dol-P-Glc:Glc(2)Man(9)GlcNAc(2)-PP-Dol alpha-1,2-glucosyltransferase (ALG10B, Q5I7T1); Tropomyosin beta chain (TPM2, P07951); Tropomyosin alpha-1 chain (TPM1, P09493)

## Metabolites
2,6-Dimethylaniline; 2-Amino-3-methylbenzoate; 3-Hydroxylidocaine; 3-Hydroxymonoethylglycinexylidide; 4-Hydroxy-2,6-dimethylaniline; Adenosine diphosphate; Adenosine triphosphate; Calcium; Formaldehyde; Glycinexylidide; Hydrogen Ion; Lidocaine; Monoethylglycinexylidide; NAD; NADH; NADP; NADPH; Oxygen; Phosphate; Potassium; Sodium; Water

## Summary
This pathway illustrates the lidocaine targets involved in antiarrhythmic therapy. Contractile activity of cardiac myocytes is elicited via action potentials mediated by a number of ion channel proteins. During rest, or diastole, cells maintain a negative membrane potential; i.e. the inside the cell is negatively charged relative to the cells’ extracellular environment. Membrane ion pumps, such as the sodium-potassium ATPase and sodium-calcium exchanger (NCX), maintain low intracellular sodium (5 mM) and calcium (100 nM) concentrations and high intracellular potassium (140 mM) concentrations. Conversely, extracellular concentrations of sodium (140 mM) and calcium (1.8 mM) are relatively high and extracellular potassium concentrations are low (5 mM). At rest, the cardiac cell membrane is impermeable to sodium and calcium ions, but is permeable to potassium ions via inward rectifier potassium channels (I-K1), which allow an outward flow of potassium ions down their concentration gradient. The positive outflow of potassium ions aids in maintaining the negative intracellular electric potential. When cells reach a critical threshold potential, voltage-gated sodium channels (I-Na) open and the rapid influx of positive sodium ions into the cell occurs as the ions travel down their electrochemical gradient. This is known as the rapid depolarization or upstroke phase of the cardiac action potential. Sodium channels then close and rapidly activated potassium channels such as the voltage-gated transient outward delayed rectifying potassium channel (I-Kto) and the voltage-gated ultra rapid delayed rectifying potassium channel (I-Kur) open. These events make up the early repolarization phase during which potassium ions flow out of the cell and sodium ions are continually pumped out. During the next phase, known as the plateau phase, calcium L-type channels (I-CaL) open and the resulting influx of calcium ions roughly balances the outward flow of potassium channels. During the final repolarization phase, the voltage-gated rapid (I-Kr) and slow (I-Ks) delayed rectifying potassium channels open increasing the outflow of potassium ions and repolarizing the cell. The extra sodium and calcium ions that entered the cell during the action potential are extruded via sodium-potassium ATPases and NCX and intra- and extracellular ion concentrations are restored. In specialized pacemaker cells, gradual depolarization to threshold occurs via funny channels (I-f). Lidocaine is a local anaesthetic that is also used to treat ventricular arrhythmias in emergency situations. It is a Class 1B antiarrhythmic drug that binds to sodium channels in their open and closed inactive state. Voltage-gated sodium channels are responsible for the inward sodium current (I-Na) that causes the rapid depolarization phase of cardiac myocyte action potentials. Inhibition of the sodium current increases the threshold of excitability of cells and decreases automaticity. Like other Class 1B antiarrythmics, lidocaine causes a slight decrease in action potential duration due to its membrane stabilizing effects. Lidocaine is not effective for treating atrial arrhythmias. Lidocaine undergoes rapid hepatic metabolism (t1/2 = 15 – 30 minutes) by cytochrome P450 enzymes, CYP2C6 and CYP3A4. As a result, other related drugs with longer half-lives, such as mexiletine and tocainide, were developed.

## References
PMID 17139288, PMID 12358675, PMID 12454206, PMID 19376164, PMID 8576247, PMID 11043403, PMID 15489334, PMID 8183929